Pathway figure: ABeta-stimulated microglial and monocytic proinflammatory products cause TNFA/iNOS-dependent neuronal apoptosis
Paper: β-Amyloid Stimulation of Microglia and Monocytes Results in TNFα-Dependent Expression of Inducible Nitric Oxide Synthase and Neuronal Apoptosis. Colin K. Combs, et al. J Neurosci. 2001 Feb 15;21(4):1179-1188. PMC6762255, F9

Caption: Aβ-stimulated microglial and monocytic proinflammatory products cause TNFα/iNOS-dependent neuronal apoptosis. Binding of Aβ fibrils to microglia initiates a tyrosine kinase-dependent signaling response involving Src family members and Syk as membrane proximal signaling elements. Src kinases, such as Lyn, mediate the activation of several tyrosine kinase activities associated with adhesion and phagocytosis of Aβ fibrils. In parallel, Syk kinase activity specifically regulates increased cytokine production in response to Aβ stimulation. A separate cytokine regulatory pathway using the proinflammatory transcription factor NFκB is also activated on Aβ stimulation to operate independent of Src and Syk activation. Aβ-stimulated microglia secrete TNFα plus an additional secretory factor(s) to produce neuronal apoptosis. The apoptosis requires iNOS activity and correlates with increased expression of iNOS and peroxynitrite.
